L-lysine biosynthesis via DAP pathway in Acetivibrio thermocellus (strain ATCC 27405 / DSM 1237 / JCM 9322 / NBRC 103400 / NCIMB 10682 / NRRL B-4536 / VPI 7372) (Clostridium thermocellum)

Class: Amino-acid biosynthesis

Sub-pathway: (S)-tetrahydrodipicolinate from L-aspartate
Step 3 of 4: 4-hydroxy-tetrahydrodipicolinate synthase, gene dapA (Cthe_0962), UniProt A3DE17, EC 4.3.3.7
  L-aspartate 4-semialdehyde + pyruvate = (2S,4S)-4-hydroxy-2,3,4,5-tetrahydrodipicolinate + H2O + H(+) [RHEA:34171]
  Location: Cytoplasm
  Evidence for the pathway: by sequence model

Sub-pathway: DL-2,6-diaminopimelate from (S)-tetrahydrodipicolinate
Step 1 of 1: Meso-diaminopimelate D-dehydrogenase, gene ddh (Cthe_0922), UniProt A3DDX7, EC 1.4.1.16
  meso-2,6-diaminopimelate + NADP(+) + H2O = (S)-2-amino-6-oxoheptanedioate + NH4(+) + NADPH + H(+) [RHEA:13561] PMID:21616177
  Function: Catalyzes the reversible NADPH-dependent reductive amination of L-2-amino-6-oxopimelate, the acyclic form of L-tetrahydrodipicolinate, to generate the meso compound, D,L-2,6-diaminopimelate. Probably plays a role in lysine biosynthesis. Exhibits a high substrate specificity for meso-2,6-diaminopimelate (m-DAP), since the activity with L,L-2,6-diaminopimelate is less than 5% of the activity observed with m-DAP. Can use NAD(+) only very poorly since the activity observed in the presence of NAD(+) is about 0.3% of that with NADP(+).

Sub-pathway: LL-2,6-diaminopimelate from (S)-tetrahydrodipicolinate (aminotransferase route)
Step 1 of 1: LL-diaminopimelate aminotransferase, gene dapL (Cthe_3101), UniProt A3DK17, EC 2.6.1.83
  (2S,6S)-2,6-diaminopimelate + 2-oxoglutarate = (S)-2,3,4,5-tetrahydrodipicolinate + L-glutamate + H2O + H(+) [RHEA:23988]
  Cofactors: pyridoxal 5'-phosphate
  Evidence for the pathway: experimental (PMID:18310350)

Sub-pathway: DL-2,6-diaminopimelate from LL-2,6-diaminopimelate
Step 1 of 1: Diaminopimelate epimerase, gene dapF (Cthe_3100), UniProt A3DK16, EC 5.1.1.7
  (2S,6S)-2,6-diaminopimelate = meso-2,6-diaminopimelate [RHEA:15393]
  Location: Cytoplasm
  Function: Catalyzes the stereoinversion of LL-2,6-diaminopimelate (L,L-DAP) to meso-diaminopimelate (meso-DAP), a precursor of L-lysine and an essential component of the bacterial peptidoglycan.
  Evidence for the pathway: by sequence model
